Possible Homo sapiens genes, matched automatically to the figure's text: PYGL, GLUL, CPD

Caption: Signalling interaction of the death receptor pathway and mitochondrial pathway. In the death receptor pathway, TNFR can interrupt the interaction of Cypd and ANT in a RIP1‐dependent manner, which produces much mitochondrial ROS. The mitochondrial ROS can promote the auto‐phosphorylation of RIP1 and assembly of the necrosome while the cytoplasm ROS cannot. RIP3 can promote mitochondrial ROS production through activation of the metabolism enzymes. The mitochondrial ROS is also the key stimulator of the MPTP opening
Paper: Molecular mechanism and therapy application of necrosis during myocardial injury. Tao Xu, et al. J Cell Mol Med. 2018 May;22(5):2547-2557. PMC5908099, Figure 4
Pathway figure: Signalling interaction of the death receptor pathway and mitochondrial pathway
